sart3 (ZFIN:ZDB-GENE-040724-10)
GO-CAM causal activity model. Organism: Danio rerio.

Annotated activities:
- sart3 acts causally upstream of or within spliceosomal complex assembly [mutant phenotype: PMID 17416673]
- sart3 acts causally upstream of or within exocrine pancreas development [mutant phenotype: PMID 17416673]
- sart3 acts causally upstream of or within thymus development [mutant phenotype: PMID 18729230]
- sart3 acts causally upstream of or within lymphocyte differentiation [mutant phenotype: PMID 18729230]